Pathway figure: Glioma Cell Proliferation Controlled by ERK Activity-Dependent Surface Expression of PDGFRA
Paper: Glioma Cell Proliferation Controlled by ERK Activity-Dependent Surface Expression of PDGFRA. Dongfeng Chen, et al. PLoS One. 2014;9(1):e87281. PMC3906156, F9
Candidate Homo sapiens genes, from OCR of the figure and alias matching: TUBB3, TUBA1B, TUBA8, TUBB4B, TUBD1, TUBB4A, TUBG2, TUBA3E, PDGFRA, MAPK1, TUBA1C, TUBB2B, TUBA3C, TUBE1, TUBA3D, TUBB, TUBB2A, TUBG1, MAPK3, TUBA1A, TUBB1, TUBB6, TUBA4A, TUBAL3

Caption: Even in the absence of acute ligand stimulation, PDGFRA is constitutively, but slowly trafficking in glioma cells. In this trafficking process, PDGFRA is transported in vesicles as cargo along cytoskeleton highway. The extent of endocytosis and recycling of PDGFRA is sensed by the ERK activity. High ERK activity could lead to changes resulting in enhanced endocytosis but diminished recycling, with PDGFRA enriched in Golgi apparatus. As a consequence, surface PDGFRA expression is down-regulated. This process would dampen the ligand stimulation.
